# Microbacterium phage HNH endonuclease
KEGG ortholog K27535
